MNXR113961: (Z)-phenylacetaldehyde-oxime,NADPH:oxygen oxidoreductase

Reaction: (R)-mandelonitrile (MNXM1106179) + NADP(+) (MNXM5) + 2 H2O (WATER) = (Z)-phenylacetaldehyde oxime (MNXM1108059) + H(+) (MNXM1) + O2 (MNXM735438) + NADPH (MNXM738702)
Mass and charge balanced.

The same reaction in each source database:
- KEGG R10637 ((Z)-phenylacetaldehyde-oxime,NADPH:oxygen oxidoreductase): (Z)-Phenylacetaldehyde oxime + NADPH + Oxygen + H+ <=> Mandelonitrile + NADP+ + 2 H2O
- ModelSEED rxn40385 ((Z)-phenylacetaldehyde-oxime,NADPH:oxygen oxidoreductase): NADPH + O2 + H+ + (Z)-Phenylacetaldehyde oxime = 2 H2O + NADP + Mandelonitrile
